Organism: Ruegeria sp. (strain TM1040) (Silicibacter sp.)

Sub-pathway: CO(2) and NH(3) from urea (urease route)
Step 1 of 1: Urease subunit gamma, gene ureA (TM1040_0387), UniProt Q1GJP6, EC 3.5.1.5
  urea + 2 H2O + H(+) = hydrogencarbonate + 2 NH4(+) [RHEA:20557]
  Location: Cytoplasm
  Evidence for the pathway: by sequence model
Step 1 of 1: Urease subunit beta, gene ureB (TM1040_0386), UniProt Q1GJP7, EC 3.5.1.5
  urea + 2 H2O + H(+) = hydrogencarbonate + 2 NH4(+) [RHEA:20557]
  Location: Cytoplasm
  Evidence for the pathway: by sequence model
Step 1 of 1: Urease subunit alpha, gene ureC (TM1040_0385), UniProt Q1GJP8, EC 3.5.1.5
  urea + 2 H2O + H(+) = hydrogencarbonate + 2 NH4(+) [RHEA:20557]
  Cofactors: Ni cation
  Location: Cytoplasm
  Evidence for the pathway: by sequence model

Pathway: urea degradation (nitrogen metabolism) in Ruegeria sp. (strain TM1040) (Silicibacter sp.).
